Type: protein
Organism: Homo sapiens

Targets:
[this protein] increases the expression of BMP4 by transcriptional regulation (indirect). PMID 23673366
[this protein] increases the expression of CCND1 by transcriptional regulation (indirect). PMID 20153295, PMID 22286761
[this protein] increases the expression of FOXM1 by transcriptional regulation (indirect). PMID 22286761
[this protein] increases the expression of FOXO (protein family) by transcriptional regulation (indirect). PMID 21211055
[this protein] increases the expression of FOXO3 by transcriptional regulation (indirect). PMID 21211055
[this protein] increases the expression of MSLN by transcriptional regulation (indirect). PMID 17909009
[this protein] increases the expression of MYF5 by transcriptional regulation (indirect). PMID 20153295, PMID 21527258

Regulator: TEAD1
Identifier: P28347
Protein name: Transcriptional enhancer factor TEF-1